MNXR176910: RXN-6282.c

Reaction: CPD-5727 + H2O = an N10-formyltetrahydrofolate
Not balanced or not checked.
EC numbers: 3.5.4.9 (methenyltetrahydrofolate cyclohydrolase)

The same reaction in each source database:
- ModelSEED rxn24147 (RXN-6282.c): H2O + CPD-5727 = FORMYL-THF-GLU-N
